Transport systems of one family in the Transporter Classification Database (Oxidoreduction-driven transporters).

HupL (526 aas, 1 C-terminal TMS), HupS (354 aas, possibly as many as 3 TMSs, N-terminal, middle and C-terminal), HupX (267 aas and 1 C-terminal TMS), RdhA (554 aas and 1 N-terminal TMS), and RdhB (99 aas) (OmeA and OmeB are present, but were not found in NCBI) (Adrian et al. 2025).
Example: HupL, HupS, HupX, and RdhA of Dehalococcoides mccartyi
Substrates: dihydrogen, organic halide
Proteins: AGG07182.1 - [Ni/Fe] hydrogenase, group 1, large subunit - Dehalococcoides mccartyi BTF08; AGG07183.1 - [Ni/Fe] hydrogenase, group 1, small subunit - Dehalococcoides mccartyi BTF08 - 1 TMS; AGG07184 - AGG07184.1 [Ni/Fe] hydrogenase, group 1, additional subunit - Dehalococcoides mccartyi BTF08 - 1 TMS; XOC29565.3 - MAG: reductive dehalogenase catalytic subunit RdhA - Dehalococcoides mccartyi - 1 TMS

RdhAB dehalogenase (TcdAB; putative trichloroethene reductive dehalogenase) where RdhA is the catalytic protein of 554 aas with a single N-terminal TMS that targets it to the outer surface of the cytoplasmic membrane, and an "anchor" protein of 94 aas and 3 TMSs (Atashgahi 2019).
Example: RdhAB of Chloroflexi bacterium YK-TCE1
Proteins: Q8GCU3 - Putative anchoring protein KB1rdhB27 - Dehalococcoides mccartyi - 3 TMS; Q8GCU2 - Trichloroethene reductive dehalogenase - bacterium YK-TCE1 - 1 TMS

This is Organohalide Respiration-driven PMF Generation (OH-PMF) Family (TC 3.D.15).